Pathway: phospholipid metabolism
Organism: Streptococcus pyogenes serotype M49 (strain NZ131)

Class: Lipid metabolism

Member: Phosphate acyltransferase, gene plsX (Spy49_0018), UniProt B5XJ13, EC 2.3.1.274
  a fatty acyl-[ACP] + phosphate = an acyl phosphate + holo-[ACP] [RHEA:42292]
  Location: Cytoplasm
  Function: Catalyzes the reversible formation of acyl-phosphate (acyl-PO(4)) from acyl-[acyl-carrier-protein] (acyl-ACP). This enzyme utilizes acyl-ACP as fatty acyl donor, but not acyl-CoA.
  Evidence for the pathway: by sequence model
Member: Glycerol-3-phosphate acyltransferase, gene plsY (Spy49_0719c), UniProt B5XL22, EC 2.3.1.275
  an acyl phosphate + sn-glycerol 3-phosphate = a 1-acyl-sn-glycero-3-phosphate + phosphate [RHEA:34075]
  Location: Cell membrane; Multi-pass membrane protein
  Evidence for the pathway: by sequence model
